MNXR191020: Gamma-Linolenic acid:CoA ligase (AMP-forming)

Reaction: (6Z,9Z,12Z)-octadecatrienoyl-CoA + diphosphate + AMP = (6Z,9Z,12Z)-octadecatrienoate + ATP + CoA
Mass and charge balanced.
EC numbers: 6.2.1.3 (long-chain-fatty-acid--CoA ligase)

The same reaction in each source database:
- BiGG FACOAL1831 (Gamma-Linolenic acid:CoA ligase (AMP-forming)): AMP C10H12N5O7P + Diphosphate + Gamma-linolenoyl-CoA = ATP C10H12N5O13P3 + Coenzyme A + Gamma-linolenic acid
- BiGG r1260 (EC:6.2.1.3): AMP C10H12N5O7P + Diphosphate + Gamma-linolenoyl-CoA = Coenzyme A + ATP C10H12N5O13P3 + Gamma-linolenic acid
- ModelSEED rxn34755 (gamma-Linolenic acid:CoA ligase (AMP-forming); R_LNLNCGCOAL): ATP + CoA + Gamolenic acid = PPi + AMP + H+ + gamma-Linolenoyl-CoA
- VMH FACOAL1831: ATP + Coenzyme A + gamma-linolenate => AMP + Diphosphate + gamma-linolenoyl-CoA(4-)
- VMH r1260: ATP + Coenzyme A + gamma-linolenate => AMP + Diphosphate + gamma-linolenoyl-CoA(4-)
